# LexA regulon

Organism: Shewanella frigidimarina NCIMB 400
Source: RegPrecise 3
Regulator type: Transcription factor
Regulation mode: repressor
Size: 14 genes in 9 operons
Method: comparative genomics reconstruction; positions are relative to the first gene's start codon

Regulated operons:
Operon recN
  Sites: TACTGTATATAAAATCAGTA at -72 (score 5.8); TACTGTTTATCAATACAGTG at -50 (score 5.6)
  recN (Sfri_1043): DNA repair protein RecN
Operon recA
  Site: TACTGTATGACTATACAGTA at -113 (score 5.5)
  recA (Sfri_1062): Recombinase A
Operon lexA-sulA
  Sites: CACTGTATATAATGACAGTC at -45 (score 5); CACTGTATAAAAAGACAGGA at -26 (score 5.1)
  lexA (Sfri_0260): SOS-response repressor and protease LexA (EC 3.4.21.88)
  sulA (Sfri_0259): Cell division inhibitor sulA
Operon dinG-SO1818-SO1817
  Site: CACTGTTATTATGTACAGCA at -51 (score 5.4)
  dinG (Sfri_2630): ATP-dependent helicase DinG/Rad3
  SO1818 (Sfri_2631): protein of unknown function DUF81
  SO1817 (Sfri_2632): Primosomal replication protein N prime-like protein
Operon umuD-umuC
  Sites: TACTGTTTATTTATACAGTG at -58 (score 5.9); CAGTGTGTTTTTATACAGTA at -43 (score 4.8)
  umuD (Sfri_1963): DNA polymerase V, subunit UmuD
  umuC (Sfri_1964): DNA polymerase V, subunit UmuC
Operon topB
  Site: TACTGTAAATTTATACAGTT at -67 (score 5.8)
  topB (Sfri_1401): DNA topoisomerase III (EC 5.99.1.2)
Operon yebG-yebR
  Site: CACTGTATATAAAAACAGTG at -31 (score 5.9)
  yebG (Sfri_2231): SOS regulon DNA damage-inducible protein
  yebR (Sfri_2230): COG1956, GAF domain-containing protein
Operon dinB
  Site: TACTGTTTTTATATACAGTA at -57 (score 6.1)
  dinB (Sfri_0961): DNA polymerase IV (EC 2.7.7.7)
Operon recG
  Site: ATCTGTATATAATTACAGTG at -47 (score 5.3)
  recG (Sfri_0356): ATP-dependent DNA helicase RecG (EC 3.6.1.-)

Biological process: SOS response
Effector: DNA damage
Regulator family: LexA
Regulator locus tag: Sfri_0260
Regulog: LexA - Shewanellaceae
